growth factor
Organism: Homo sapiens
Source: iTALK

Ligand -> receptor pairs (+ joins subunits):
- CTGF -> ERBB4
- CTGF -> ITGA5
- CTGF -> ITGAM
- CTGF -> ITGB2
- CTGF -> LRP1
- CTGF -> LRP6
- CTGF -> NTRK1
- EGFL8 -> NCR3
- EGF -> CAV1
- EGF -> EGFR
- EGF -> ERBB2
- EGF -> ERBB3
- EGF -> ERBB4
- EGF -> FSHR
- FGF10 -> FGFR1
- FGF10 -> FGFR2
- FGF10 -> FGFR3
- FGF10 -> FGFR4
- FGF11 -> FGFR1
- FGF11 -> FGFR2
- FGF11 -> FGFR3
- FGF11 -> FGFR4
- FGF12 -> FGFR1
- FGF12 -> FGFR2
- FGF12 -> FGFR3
- FGF12 -> FGFR4
- FGF13 -> EGFR
- FGF13 -> FGFR1
- FGF13 -> FGFR2
- FGF13 -> FGFR3
- FGF13 -> FGFR4
- FGF13 -> SCN5A
- FGF13 -> SCN8A
- FGF14 -> FGFR1
- FGF14 -> FGFR2
- FGF14 -> FGFR3
- FGF14 -> FGFR4
- FGF16 -> FGFR1
- FGF16 -> FGFR2
- FGF16 -> FGFR3
- FGF16 -> FGFR4
- FGF17 -> FGFR1
- FGF17 -> FGFR2
- FGF17 -> FGFR3
- FGF17 -> FGFR4
- FGF18 -> FGFR1
- FGF18 -> FGFR2
- FGF18 -> FGFR3
- FGF18 -> FGFR4
- FGF19 -> FGFR1
- FGF19 -> FGFR2
- FGF19 -> FGFR3
- FGF19 -> FGFR4
- FGF19 -> KLB
- FGF1 -> CD44
- FGF1 -> EGFR
- FGF1 -> FGFR1
- FGF1 -> FGFR2
- FGF1 -> FGFR3
- FGF1 -> FGFR4
- FGF1 -> FGFRL1
- FGF1 -> NRP1
- FGF20 -> FGFR4
- FGF21 -> FGFR2
- FGF21 -> FGFR4
- FGF22 -> FGFR2
- FGF23 -> FGFR1
- FGF23 -> FGFR2
- FGF23 -> FGFR3
- FGF23 -> FGFR4
- FGF23 -> PHEX
- FGF2 -> CD44
- FGF2 -> FGFR1
- FGF2 -> FGFR2
- FGF2 -> FGFR3
- FGF2 -> FGFR4
- FGF2 -> FGFRL1
- FGF2 -> GPC4
- FGF2 -> NRP1
- FGF2 -> SDC1
- FGF2 -> SDC2
- FGF2 -> SDC3
- FGF2 -> SDC4
- FGF3 -> FGFR1
- FGF3 -> FGFR2
- FGF3 -> FGFR3
- FGF3 -> FGFR4
- FGF4 -> FGFR1
- FGF4 -> FGFR2
- FGF4 -> FGFR3
- FGF4 -> FGFR4
- FGF4 -> NRP1
- FGF5 -> FGFR1
- FGF5 -> FGFR2
- FGF5 -> FGFR3
- FGF5 -> FGFR4
- FGF6 -> FGFR1
- FGF6 -> FGFR2
- FGF6 -> FGFR3
- FGF6 -> FGFR4
- FGF6 -> SDC4
- FGF7 -> FGFR1
- FGF7 -> FGFR2
- FGF7 -> FGFR3
- FGF7 -> FGFR4
- FGF7 -> NRP1
- FGF8 -> FGFR1
- FGF8 -> FGFR2
- FGF8 -> FGFR3
- FGF8 -> FGFR4
- FGF9 -> FGFR1
- FGF9 -> FGFR2
- FGF9 -> FGFR3
- FGF9 -> FGFR4
- FIGF -> FLT1
- FIGF -> FLT4
- FIGF -> ITGA1
- FIGF -> ITGA2
- FIGF -> ITGA4
- FIGF -> ITGA5
- FIGF -> ITGA9
- FIGF -> ITGB1
- FIGF -> KDR
- FIGF -> NRP2
- HBEGF -> CD44
- HBEGF -> CD82
- HBEGF -> CD9
- HBEGF -> EGFR
- HBEGF -> ERBB2
- HBEGF -> ERBB4
- HBEGF -> PRLR
- HGF -> CD44
- HGF -> MET
- HGF -> SDC1
- HGF -> SDC2
- HGF -> ST14
- IGF1 -> IGF1R
- IGF1 -> INSR
- IGF2 -> IGF1R
- IGF2 -> IGF2R
- IGF2 -> INSR
- IGFBP4 -> FZD8
- IGFBP4 -> LRP6
- IGFL1 -> IGFLR1
- IGFL2 -> IGFLR1
- IGFL3 -> IGFLR1
- NGF -> KIDINS220
- NGF -> MAGED1
- NGF -> NGFR
- NGF -> NGFRAP1
- NGF -> NTRK1
- NGF -> SORCS3
- NGF -> SORT1
- PDGFA -> PDGFRA
- PDGFA -> PDGFRB
- PDGFB -> ART1
- PDGFB -> ITGAV
- PDGFB -> LRP1
- PDGFB -> PDGFRA
- PDGFB -> PDGFRB
- PDGFB -> S1PR1
- PDGFC -> FLT1
- PDGFC -> FLT4
- PDGFC -> KDR
- PDGFC -> PDGFRA
- PDGFC -> PDGFRB
- PDGFD -> PDGFRA
- PDGFD -> PDGFRB
- PGF -> FLT1
- PGF -> NRP1
- PGF -> NRP2
- TDGF1 -> ACVR1B
- TDGF1 -> ACVR1C
- TDGF1 -> ACVR2A
- TDGF1 -> ACVR2B
- TDGF1 -> GPC1
- TGFA -> EGFR
- TGFA -> ERBB2
- TGFA -> ERBB3
- TGFA -> ERBB4
- TGFB1 -> ACVRL1
- TGFB1 -> CAV1
- TGFB1 -> CD109
- TGFB1 -> CXCR4
- TGFB1 -> ENG
- TGFB1 -> ITGAV
- TGFB1 -> ITGB6
- TGFB1 -> ITGB8
- TGFB1 -> SDC2
- TGFB1 -> TGFBR1
- TGFB1 -> TGFBR2
- TGFB1 -> TGFBR3
- TGFB2 -> ACVR1
- TGFB2 -> ENG
- TGFB2 -> TGFBR1
- TGFB2 -> TGFBR2
- TGFB2 -> TGFBR3
- TGFB3 -> ACVRL1
- TGFB3 -> ENG
- TGFB3 -> TGFBR1
- TGFB3 -> TGFBR2
- TGFB3 -> TGFBR3
- VEGFA -> EGFR
- VEGFA -> EPHB2
- VEGFA -> FLT1
- VEGFA -> GPC1
- VEGFA -> ITGA9
- VEGFA -> ITGAV
- VEGFA -> ITGB1
- VEGFA -> KDR
- VEGFA -> NRP1
- VEGFA -> NRP2
- VEGFA -> RET
- VEGFA -> SIRPA
- VEGFA -> TYRO3
- VEGFB -> FLT1
- VEGFB -> NRP1
- VEGFB -> RET
- VEGFB -> TYRO3
- VEGFC -> FLT1
- VEGFC -> FLT4
- VEGFC -> ITGA9
- VEGFC -> ITGB1
- VEGFC -> KDR
- VEGFC -> LYVE1
- VEGFC -> NRP2
- VEGFC -> VIPR2

Ligand-side genes: CTGF; EGF (Pro-epidermal growth factor); EGFL8 (Epidermal growth factor-like protein 8); FGF1 (Fibroblast growth factor 1); FGF10 (Fibroblast growth factor 10); FGF11 (Fibroblast growth factor 11); FGF12 (Fibroblast growth factor 12); FGF13 (Fibroblast growth factor 13); FGF14 (Fibroblast growth factor 14); FGF16 (Fibroblast growth factor 16); FGF17 (Fibroblast growth factor 17); FGF18 (Fibroblast growth factor 18); FGF19 (Fibroblast growth factor 19); FGF2 (Fibroblast growth factor 2); FGF20 (Fibroblast growth factor 20); FGF21 (Fibroblast growth factor 21); FGF22 (Fibroblast growth factor 22); FGF23 (Fibroblast growth factor 23); FGF3 (Fibroblast growth factor 3); FGF4 (Fibroblast growth factor 4); FGF5 (Fibroblast growth factor 5); FGF6 (Fibroblast growth factor 6); FGF7 (Fibroblast growth factor 7); FGF8 (Fibroblast growth factor 8); FGF9 (Fibroblast growth factor 9); FIGF; HBEGF (Proheparin-binding EGF-like growth factor); HGF (Hepatocyte growth factor); IGF1 (Insulin-like growth factor 1); IGF2 (Insulin-like growth factor 2); IGFBP4 (Insulin-like growth factor-binding protein 4); IGFL1 (Insulin growth factor-like family member 1); IGFL2 (Insulin growth factor-like family member 2); IGFL3 (Insulin growth factor-like family member 3); NGF (Beta-nerve growth factor); PDGFA (Platelet-derived growth factor subunit A); PDGFB (Platelet-derived growth factor subunit B); PDGFC (Platelet-derived growth factor C); PDGFD (Platelet-derived growth factor D); PGF (Placenta growth factor); TDGF1; TGFA (Protransforming growth factor alpha); TGFB1 (Transforming growth factor beta-1 proprotein); TGFB2 (Transforming growth factor beta-2 proprotein); TGFB3 (Transforming growth factor beta-3 proprotein); VEGFA (Vascular endothelial growth factor A, long form); VEGFB (Vascular endothelial growth factor B); VEGFC (Vascular endothelial growth factor C)
Receptor genes: ACVR1 (Activin receptor type-1); ACVR1B (Activin receptor type-1B); ACVR1C (Activin receptor type-1C); ACVR2A (Activin receptor type-2A); ACVR2B (Activin receptor type-2B); ACVRL1 (Activin receptor type-1-like); ART1 (GPI-linked NAD(P)(+)--arginine ADP-ribosyltransferase 1); CAV1 (Caveolin-1); CD109 (CD109 antigen); CD44 (CD44 antigen); CD82 (CD82 antigen); CD9 (CD9 antigen); CXCR4 (C-X-C chemokine receptor type 4); EGFR (Epidermal growth factor receptor); ENG (Endoglin); EPHB2 (Ephrin type-B receptor 2); ERBB2 (Receptor tyrosine-protein kinase erbB-2); ERBB3 (Receptor tyrosine-protein kinase erbB-3); ERBB4 (Receptor tyrosine-protein kinase erbB-4); FGFR1 (Fibroblast growth factor receptor 1); FGFR2 (Fibroblast growth factor receptor 2); FGFR3 (Fibroblast growth factor receptor 3); FGFR4 (Fibroblast growth factor receptor 4); FGFRL1 (Fibroblast growth factor receptor-like 1); FLT1 (Vascular endothelial growth factor receptor 1); FLT4 (Vascular endothelial growth factor receptor 3); FSHR (Follicle-stimulating hormone receptor); FZD8 (Frizzled-8); GPC1 (Glypican-1); GPC4 (Glypican-4); IGF1R (Insulin-like growth factor 1 receptor); IGF2R (Cation-independent mannose-6-phosphate receptor); IGFLR1 (IGF-like family receptor 1); INSR (Insulin receptor); ITGA1 (Integrin alpha-1); ITGA2 (Integrin alpha-2); ITGA4 (Integrin alpha-4); ITGA5 (Integrin alpha-5); ITGA9 (Integrin alpha-9); ITGAM (Integrin alpha-M); ITGAV (Integrin alpha-V); ITGB1 (Integrin beta-1); ITGB2 (Integrin beta-2); ITGB6 (Integrin beta-6); ITGB8 (Integrin beta-8); KDR (Vascular endothelial growth factor receptor 2); KIDINS220 (Kinase D-interacting substrate of 220 kDa); KLB (Beta-klotho); LRP1 (Prolow-density lipoprotein receptor-related protein 1); LRP6 (Low-density lipoprotein receptor-related protein 6); LYVE1 (Lymphatic vessel endothelial hyaluronic acid receptor 1); MAGED1 (Melanoma-associated antigen D1); MET (Hepatocyte growth factor receptor); NCR3 (Natural cytotoxicity triggering receptor 3); NGFR (Tumor necrosis factor receptor superfamily member 16); NGFRAP1; NRP1 (Neuropilin-1); NRP2 (Neuropilin-2); NTRK1 (High affinity nerve growth factor receptor); PDGFRA (Platelet-derived growth factor receptor alpha); PDGFRB (Platelet-derived growth factor receptor beta); PHEX (Phosphate-regulating neutral endopeptidase PHEX); PRLR (Prolactin receptor); RET (Proto-oncogene tyrosine-protein kinase receptor Ret); S1PR1 (Sphingosine 1-phosphate receptor 1); SCN5A (Sodium channel protein type 5 subunit alpha); SCN8A (Sodium channel protein type 8 subunit alpha); SDC1 (Syndecan-1); SDC2 (Syndecan-2); SDC3 (Syndecan-3); SDC4 (Syndecan-4); SIRPA (Tyrosine-protein phosphatase non-receptor type substrate 1); SORCS3 (VPS10 domain-containing receptor SorCS3); SORT1 (Sortilin); ST14 (Suppressor of tumorigenicity 14 protein); TGFBR1 (TGF-beta receptor type-1); TGFBR2 (TGF-beta receptor type-2); TGFBR3 (Transforming growth factor beta receptor type 3); TYRO3 (Tyrosine-protein kinase receptor TYRO3); VIPR2 (Vasoactive intestinal polypeptide receptor 2)